Organism: Homo sapiens
Source: CollecTRI2
Regulator class: candidate transcription cofactor
Content: signed links from curated resources and from text mining of abstracts (ExTRI2); counts in brackets are statements of an increase or a decrease

Activated targets (1):
- SMAD7 (SMAD family member 7): ExTRI2; PMID 31085559

Regulator: TGFBRAP1 (transforming growth factor beta receptor associated protein 1)
